probable thiosulfate sulfurtransferase (PA2603)

Organism: Pseudomonas aeruginosa PAO1
Location: Cytoplasmic
Specific function: thiosulfate sulfurtransferase activity

Gene Ontology:
Function: thiosulfate sulfurtransferase activity